NOG: pathway-derived functional interactions
Reactome functional interaction network. Organism: Homo sapiens.

- NOG is acted on by [expression control] EP300.
- NOG is functionally linked, without direction, to [same complex, shared input] BMP2, BMP4.
- NOG is functionally linked, without direction, to [shared input] BAMBI, BMPR1A, BMPR1B, BMPR2, HJV, RGMA, RGMB.